GSTA5 (Homo sapiens): relations recorded in KEGG
Pathway Commons derived these pairs by rule from the database's reactions. Any PMIDs belong to those reactions, and may not test the pair.

GSTA5 catalyses a step that follows the step catalysed by GLO1; HAGH.
GSTA5 catalyses a step that precedes the step catalysed by GLO1.